XB-ART-51522. Ccdc11 is a novel centriolar satellite protein essential for ciliogenesis and establishment of left-right asymmetry. PMID: 26538025
Organism: Xenopus laevis
Type: Gene Ontology causal activity model

Activities:
1. activity of cfap53.L [mutant phenotype: PMID 26538025]
   is causally upstream of or within cilium assembly [mutant phenotype: PMID 26538025]

Gene products: cfap53.L